Aguilera 2014 - HIV latency. Interaction between HIV proteins and immune response (BioModels BIOMD0000000573)

Organism: Homo sapiens
Publication: PMID 24997239
Annotated as: GO:0045087

Aguilera 2014 - HIV latency. Interaction between HIV proteins and immune response
This model is described in the article:
Studying HIV latency by modeling the interaction between HIV proteins and the innate immune response.
Aguilera LU, Rodríguez-González J.
J. Theor. Biol. 2014 Nov; 360: 67-77
Abstract:
HIV infection leads to two cell fates, the viral productive state or viral latency (a reversible non-productive state). HIV latency is relevant because infected active CD4+ T-lymphocytes can reach a resting memory state in which the provirus remains silent for long periods of time. Despite experimental and theoretical efforts, the causal molecular mechanisms responsible for HIV latency are only partially understood. Studies have determined that HIV latency is influenced by the innate immune response carried out by cell restriction factors that inhibit the postintegration steps in the virus replication cycle. In this study, we present a mathematical study that combines deterministic and stochastic approaches to analyze the interactions between HIV proteins and the innate immune response. Using wide ranges of parameter values, we observed the following: (1) a phenomenological description of the viral productive and latent cell phenotypes is obtained by bistable and bimodal dynamics, (2) biochemical noise reduces the probability that an infected cell adopts the latent state, (3) the effects of the innate immune response enhance the HIV latency state, (4) the conditions of the cell before infection affect the latent phenotype, i.e., the existing expression of cell restriction factors propitiates HIV latency, and existing expression of HIV proteins reduces HIV latency.

Compartments: cell (size 1) GO:0005623

Species
- V: initial 1; GO:0039660; GO:0019021
- C: initial 0

Reactions
1. Kb: (nothing) => V
   rate = compartment * Constant_flux__irreversible(v)
   with v = 0.00134
2. Kv: V => 2 V
   modifier: V
   rate = compartment * Michaellis_Menten(V, Km, Vmax)
   with Km = 380, Vmax = 0.134
3. Kvc: V + C => C
   modifiers: V, C
   rate = compartment * k1 * V * C
   with k1 = 0.0295
4. Kdv: V => (nothing)
   modifier: V
   rate = compartment * k1 * V
   with k1 = 6.85e-05
5. Kc: (nothing) => C
   rate = compartment * Constant_flux__irreversible(v)
   with v = 0.07
6. Kcv: V + C => V
   modifiers: V, C
   rate = compartment * k1 * V * C
   with k1 = 0.927
7. Kdc: C => (nothing)
   modifier: C
   rate = compartment * k1 * C
   with k1 = 5.01e-05

Functions
- Constant_flux__irreversible(v) = v
- Michaellis_Menten(substrate, Km, Vmax) = Vmax * substrate / (Km + substrate)